L-methionine biosynthesis via de novo pathway in Mannheimia succiniciproducens (strain KCTC 0769BP / MBEL55E)

Class: Amino-acid biosynthesis

Sub-pathway: O-acetyl-L-homoserine from L-homoserine
Step 1 of 1: Homoserine O-acetyltransferase, gene metXA (MS0924), UniProt Q65U29, EC 2.3.1.31
  L-homoserine + acetyl-CoA = O-acetyl-L-homoserine + CoA [RHEA:13701]
  Location: Cytoplasm
  Evidence for the pathway: by sequence model
